ABCA2 (Homo sapiens): relations recorded in Comparative Toxicogenomics Database
Gene-to-gene relations here were derived automatically, often by joining two papers through a shared chemical. They need not mean that one gene acts on the other.

ABCA2 has its expression controlled by TGFB1 [PMID 30165855].
ABCA2 is affected by 17beta-estradiol [PMID 30165855]; 4,4'-sulfonyldiphenol [PMID 31601247]; Aflatoxin B2 alpha [PMID 30157460]; Arsenic [PMID 25304211]; FR900359 [PMID 37730182]; N(alpha)-methyl-L-tryptophan [PMID 31054353]; acrylamide [PMID 32763439]; aflatoxin B1 [PMID 30157460]; all-trans-retinoic acid [PMID 33167477]; amiodarone [PMID 19774075]; aristolochic acid A [PMID 33212167]; benzo[a]pyrene [PMID 27901495]; bortezomib [PMID 20977926]; cisplatin [PMID 27392435]; cyclosporin A [PMID 20106945]; diazinon [PMID 22964155]; doxorubicin [PMID 16928819]; fulvestrant [PMID 31601247]; gallic acid [PMID 34408198]; gold molecular entity [PMID 34973136]; hexadecanoic acid [PMID 33736254]; lead(0) [PMID 28903495]; methotrexate [PMID 16928819]; ribonucleotide; rifampicin [PMID 27199754].
ABCA2 is affected by silicon dioxide [PMID 25895662]; toluene [PMID 26717081]; triclosan [PMID 30510588]; valproic acid [PMID 29154799]; vincaleukoblastine [PMID 16928819].